MNXR162674: Sink lnlncacoa

Reaction: (9Z,12Z,15Z)-octadecatrienoyl-CoA (MNXM1104785) [side 1] = (9Z,12Z,15Z)-octadecatrienoyl-CoA (MNXM1104785) [side 2]
Mass and charge balanced. Transport between compartments.

The same reaction in each source database:
- BiGG SK_lnlncacoa_c (Sink lnlncacoa): Alpha-Linolenoyl-CoA [model boundary] = Alpha-Linolenoyl-CoA [cytosol]
